Type: peptide

Targets:
SST1 receptor [SSTR1] (antagonist; pKi 5.7-5.9; human; PMID 12616335)
SST2 receptor [SSTR2] (antagonist; pKi 8.1-8.4; human; PMID 12616335)
SST3 receptor [SSTR3] (antagonist; pKi 6.2-6.8; human; PMID 10818261)
SST4 receptor [SSTR4] (antagonist; pKi 6.2-6.5; human; PMID 12616335)
SST5 receptor [SSTR5] (antagonist; pKi 7.3-9.1; human; PMID 12616335)
SST5 receptor [Sstr5] (antagonist; pKi 6.2-7.2; mouse; PMID 10818261)

Ligand: [L-Tyr8]CYN 154806